Regulation of NFE2L2 gene expression

Organism: Homo sapiens
Source: Reactome R-HSA-9818749

Sub-pathway represents a collection of events involved in the expression of the NFE2L2 gene. The NFE2L2 gene is transcriptionally regulated by multiple transcription factors like Myc, NFKB, NFE2L2 itself and many more. This diverse regulation of NFE2L2 connects its regulation with other signalling pathways (He et al, 2020)
References, PMID: 32640524

Part of: Nuclear events mediated by NFE2L2

Steps, following the curated links (steps without a link are placed after those that make their inputs):

Step 1. AcK-NFE2L2 binds the NFE2L2 gene
NFE2L2 gene + MAFK + p-AcK-NFE2L2:CREBBP, EP300 -> NFE2L2 gene:p-AcK-NFE2L2:CREBBP,EP300:MAFK
Compartment: nucleoplasm
NFE2L2 regulates its own expression by interacting with its own promoter which contains ARE elements. ChIP and EMSA assay is conducted to validate the same (Kwak et al, 2002). This self-regulatory loop helps to build up the NFE2L2 response in stress conditions and provides protective support.
Where:
  p-AcK-NFE2L2:CREBBP, EP300 = complex of p-AcK-NFE2L2, CBP/p300
  p-AcK-NFE2L2 = any of p-S,T-18 AcK-NFE2L2, p-S40-18 AcK-NFE2L2
  p-S,T-18 AcK-NFE2L2: with O-phospho-L-serine, O-phospho-L-threonine, N6-acetyl-L-lysine at 438, N6-acetyl-L-lysine at 443, N6-acetyl-L-lysine at 445, N6-acetyl-L-lysine at 462, N6-acetyl-L-lysine at 472, N6-acetyl-L-lysine at 487, N6-acetyl-L-lysine at 506, N6-acetyl-L-lysine at 508, N6-acetyl-L-lysine at 516, N6-acetyl-L-lysine at 518, N6-acetyl-L-lysine at 533, N6-acetyl-L-lysine at 536, N6-acetyl-L-lysine at 538, N6-acetyl-L-lysine at 541, N6-acetyl-L-lysine at 543, N6-acetyl-L-lysine at 548, N6-acetyl-L-lysine at 554, N6-acetyl-L-lysine at 555
  p-S40-18 AcK-NFE2L2: with O-phospho-L-serine at 40, N6-acetyl-L-lysine at 438, N6-acetyl-L-lysine at 443, N6-acetyl-L-lysine at 445, N6-acetyl-L-lysine at 462, N6-acetyl-L-lysine at 472, N6-acetyl-L-lysine at 487, N6-acetyl-L-lysine at 506, N6-acetyl-L-lysine at 508, N6-acetyl-L-lysine at 516, N6-acetyl-L-lysine at 518, N6-acetyl-L-lysine at 533, N6-acetyl-L-lysine at 536, N6-acetyl-L-lysine at 538, N6-acetyl-L-lysine at 541, N6-acetyl-L-lysine at 543, N6-acetyl-L-lysine at 548, N6-acetyl-L-lysine at 554, N6-acetyl-L-lysine at 555
  CBP/p300 = any of CREBBP, EP300
  NFE2L2 gene:p-AcK-NFE2L2:CREBBP,EP300:MAFK = complex of NFE2L2 gene, MAFK, p-AcK-NFE2L2:CREBBP, EP300
References, PMID: 11940647, 22581777
Follows, from another pathway: CREBBP, EP300 acetylates NFE2L2 (in Nuclear events mediated by NFE2L2)
Followed by: step 2

Step 2. NFE2L2 dependent NFE2L2 expression
NFE2L2 gene [nucleoplasm] -> NFE2L2 [cytosol]
Positive regulators: NFE2L2 gene:p-AcK-NFE2L2:CREBBP,EP300:MAFK [nucleoplasm] (active unit: p-AcK-NFE2L2:CREBBP, EP300)
NFE2L2 regulates its own expression thus forming a self-regulatory loop that helps to build up the NFE2L2 response in stress conditions and provides protective support (Kwak et al, 2002)
References, PMID: 11940647, 22581777
Leads on, in another pathway, to: PRKCI phosphorylates NFE2L2 (in KEAP1-NFE2L2 pathway); EIF2AK3 phosphorylates NFE2L2 (in KEAP1-NFE2L2 pathway)

Step 3. MYC binds the NFE2L2 promoter
NFE2L2 gene + MYC -> NFE2L2 gene:MYC
Compartment: nucleoplasm
MYC binds to its cognate binding site in the promoter of the NFE2L2 gene to drive its expression in head and neck cancers (Tang et al, 2021). NFE2L2 upregulation downstream of MYC stimulates transcription of NFE2L2 target genes in the pentose phosphate pathway such as glucose-6-phosphate dehydrogenase (G6PD) and transaldolase (TALDO1) and contributes to metabolic reprogramming and oncogenic progression (Tang et al, 2021; reviewed in He et al, 2020; Kitamura et al, 2020).
Where:
  NFE2L2 gene:MYC = complex of NFE2L2 gene, MYC
References, PMID: 32640524, 29450944, 33859744
Followed by: step 5

Step 4. NICD1 binds the NFE2L2 promoter
NFE2L2 gene + NOTCH1(1754-2555) -> NFE2L2 gene:NICD1
Compartment: nucleoplasm
NICD1, the NOTCH1 intracellular domain, binds to its cognate site in the promoter of the NFE2L2 gene as assessed by electrophoretic mobility shift assay and chromatin immunoprecipitation (Wakabayashi et al, 2014). NFE2L2 is implicated in the progression of a number of cancers, supporting proliferation through metabolic reprogramming into the pentose phosphate pathway, and by increasing the antioxidant and detoxifying abilities of the cells (reviewed in He et al, 2020; Kitamura and Motohashi, 2018).
Where:
  NFE2L2 gene:NICD1 = complex of NFE2L2 gene, NOTCH1(1754-2555)
References, PMID: 32640524, 24298019, 29450944
Follows, from another pathway: NICD1 traffics to nucleus (in Activated NOTCH1 Transmits Signal to the Nucleus)
Followed by: step 5

Step 5. MYC- and NICD1-dependent NFE2L2 gene expression
NFE2L2 gene [nucleoplasm] -> NFE2L2 [cytosol]
Positive regulators: NFE2L2 gene:NICD1 [nucleoplasm] (active unit: NOTCH1(1754-2555)) | NFE2L2 gene:MYC [nucleoplasm] (active unit: MYC)
Oncogene-dependent upregulation of NFE2L2 expression has been shown to contribute to a number of cancers (Best et al, 2021; Tang et al, 2017; De Nicola et al, 2011; Mitsuishi et al, 2012; Wakabayashi et al, 2014; reviewed in He et al, 2020; Kitamura and Motohashi, 2018). Elevated NFE2L2 levels contribute to metabolic reprogramming, notably diverting carbon metabolism into the pentose phosphate pathway (PPP). PPP generates NADPH and intermediates that are needed for the synthesis of sterols, fatty acids and nucleic acids, and thereby supports proliferative growth and maintenance of redox balance (reviewed in Ge et al, 2020; Hayes et al, 2020).
References, PMID: 32640524, 32649885, 29526543, 24298019, 29450944, 32582032, 33859744, 21734707, 22789539
Leads on, in another pathway, to: PKC phosphorylates NRF2 (in KEAP1-NFE2L2 pathway); CK2 phosphorylates NFE2L2 (in KEAP1-NFE2L2 pathway); NRF2 binds KEAP1 E3 complex (in Neddylation); PRKCI phosphorylates NFE2L2 (in KEAP1-NFE2L2 pathway); EIF2AK3 phosphorylates NFE2L2 (in KEAP1-NFE2L2 pathway)

Step 6. NFkB binds the NFE2L2 gene
NFE2L2 gene + NF-kB complex -> NFE2L2 gene:NFkB complex
Compartment: nucleoplasm
High Levels of nuclear NFE2L2 expressions are regulated by high levels of nuclear NFkB in AML cells. The presence of the κB2 site, located at +270 upstream of the transcription start site, is responsible for the increased expression of NFE2L2 seen in AML cells. (Rushworth et al, 2012)
Where:
  NF-kB complex = complex of RELA, NFkB1 p50
  NFE2L2 gene:NFkB complex = complex of NFE2L2 gene, NF-kB complex
References, PMID: 23077289

Step 7. NFkB dependent NFE2L2 expression
NFE2L2 gene [nucleoplasm] -> NFE2L2 [cytosol]
Positive regulators: NFE2L2 gene:NFkB complex [nucleoplasm]
High NFE2L2 expression in human AML is driven by NF-kB (Rushworth et al, 2012).
References, PMID: 23077289
Leads on, in another pathway, to: PRKCI phosphorylates NFE2L2 (in KEAP1-NFE2L2 pathway); EIF2AK3 phosphorylates NFE2L2 (in KEAP1-NFE2L2 pathway)

Participating genes (8): CREBBP, EP300, MAFK, MYC, NFE2L2, NFKB1, NOTCH1, RELA